Wnt7b (MGI:MGI:98962)
Organism: Mus musculus
Type: Gene Ontology causal activity model

Annotated activities:
- Wnt7b has frizzled binding; input Fzd1 [physical interaction: PMID 15923619]
- Wnt7b has frizzled binding; input Fzd4 [physical interaction: PMID 16163358]
- Wnt7b has frizzled binding; input Fzd10 [physical interaction: PMID 15923619]
- Wnt7b acts causally upstream of or within outer medullary collecting duct development (results in development of collecting duct) [mutant phenotype: PMID 19060336]
- Wnt7b acts causally upstream of or within trachea cartilage morphogenesis [mutant phenotype: PMID 18367557]
- Wnt7b acts causally upstream of or within canonical Wnt signaling pathway (occurs in mesenchymal stem cell; occurs in renal medullary interstitium) [mutant phenotype: PMID 19060336]
- Wnt7b acts causally upstream of or within apoptotic process involved in blood vessel morphogenesis (occurs in eye) [mutant phenotype: PMID 16163358]
- Wnt7b acts causally upstream of or within synapse organization (occurs in cerebellum) [genetic interaction: PMID 16818724]
- Wnt7b acts causally upstream of or within lung development [mutant phenotype: PMID 18343501]
- Wnt7b acts causally upstream of or within renal inner medulla development (results in development of renal medullary interstitium) [mutant phenotype: PMID 19060336]
- Wnt7b acts causally upstream of or within smooth muscle cell differentiation (occurs in lung) [mutant phenotype: PMID 19690384]
- Wnt7b acts causally upstream of or within positive regulation of gene expression [mutant phenotype: PMID 19690384]
- Wnt7b acts causally upstream of or within metanephric collecting duct development (results in development of collecting duct) [mutant phenotype: PMID 19060336]
- Wnt7b acts causally upstream of or within establishment or maintenance of polarity of embryonic epithelium (occurs in collecting duct) [mutant phenotype: PMID 19060336]
- Wnt7b acts causally upstream of or within lung-associated mesenchyme development [mutant phenotype: PMID 18367557]
- Wnt7b acts causally upstream of or within odontogenesis of dentin-containing tooth [mutant phenotype: PMID 10781055]
- Wnt7b acts causally upstream of or within lung morphogenesis [mutant phenotype: PMID 18367557]
- Wnt7b acts causally upstream of or within vasculature development (results in development of eye) [mutant phenotype: PMID 16163358]
- Wnt7b acts causally upstream of or within metanephric epithelium development (results in development of collecting duct) [mutant phenotype: PMID 19060336]
- Wnt7b acts causally upstream of or within renal outer medulla development (results in development of renal medullary interstitium) [mutant phenotype: PMID 19060336]
- Wnt7b acts causally upstream of or within developmental growth involved in morphogenesis (occurs in loop of Henle) [mutant phenotype: PMID 19060336]
- Wnt7b acts causally upstream of or within vasculature development (results in development of capillary) [mutant phenotype: PMID 16163358]
- Wnt7b acts causally upstream of or within lung epithelium development [mutant phenotype: PMID 18367557]
- Wnt7b acts causally upstream of or within metanephric loop of Henle development (results in development of loop of Henle) [mutant phenotype: PMID 19060336]
- Wnt7b acts causally upstream of or within positive regulation of cell population proliferation [mutant phenotype: PMID 19690384]
- Wnt7b acts causally upstream of or within metanephros morphogenesis [mutant phenotype: PMID 19060336]
- Wnt7b acts causally upstream of or within metabolic process [mutant phenotype: PMID 18367557]
- Wnt7b acts causally upstream of or within inner medullary collecting duct development (results in development of collecting duct) [mutant phenotype: PMID 19060336]
- Wnt7b acts causally upstream of or within central nervous system vasculogenesis [genetic interaction: PMID 19023080]
- Wnt7b acts causally upstream of or within canonical Wnt signaling pathway (occurs in lung) [mutant phenotype: PMID 19690384]
- Wnt7b acts causally upstream of or within positive regulation of osteoblast differentiation [direct assay: PMID 15576404]
- Wnt7b acts causally upstream of or within lobar bronchus development [mutant phenotype: PMID 18367557]
- Wnt7b acts causally upstream of or within negative regulation of smoothened signaling pathway [mutant phenotype: PMID 10781055]
- Wnt7b acts causally upstream of or within in utero embryonic development [mutant phenotype: PMID 18367557]
- Wnt7b acts causally upstream of or within Wnt signaling pathway [mutant phenotype: PMID 18367557]
- Wnt7b acts causally upstream of or within apoptotic process involved in blood vessel morphogenesis (occurs in capillary) [mutant phenotype: PMID 16163358]
- Wnt7b acts causally upstream of or within homeostatic process [mutant phenotype: PMID 18367557]
- Wnt7b acts causally upstream of or within angiogenesis [mutant phenotype: PMID 19129494]
- Wnt7b acts causally upstream of or within canonical Wnt signaling pathway (occurs in central nervous system) [genetic interaction: PMID 19023080]
- Wnt7b acts causally upstream of or within canonical Wnt signaling pathway [direct assay: PMID 17804636]
- Wnt7b acts causally upstream of or within anatomical structure regression [mutant phenotype: PMID 16163358]
- Wnt7b acts causally upstream of or within renal outer medulla development (results in development of medullary renal tubule) [mutant phenotype: PMID 19060336]
- Wnt7b acts causally upstream of or within chorio-allantoic fusion [mutant phenotype: PMID 11543617]
- Wnt7b acts causally upstream of or within renal inner medulla development (results in development of medullary renal tubule) [mutant phenotype: PMID 19060336]
- Wnt7b acts causally upstream of or within intracellular oxygen homeostasis [mutant phenotype: PMID 18367557]
- Wnt7b acts causally upstream of or within embryonic organ development [mutant phenotype: PMID 18367557]
- Wnt7b acts causally upstream of or within canonical Wnt signaling pathway (occurs in capillary) [genetic interaction: PMID 16163358]
- Wnt7b acts causally upstream of or within embryonic placenta morphogenesis [mutant phenotype: PMID 11543617]
- Wnt7b acts causally upstream of or within canonical Wnt signaling pathway (occurs in eye) [genetic interaction: PMID 16163358]
- Wnt7b has protein binding [physical interaction: PMID 10866835]